Organism: Escherichia coli K-12 MG1655
Location: Periplasm
General function: Carbohydrate transport and metabolism
Specific function: This protein is involved in the active transport of galactose and glucose. It plays a role in the chemotaxis towards the two sugars by interacting with the trg chemoreceptor

Metabolites
Adenosine triphosphate; ADP; D-Galactose; D-Glucose; Hydrogen ion; Phosphate; Water

References
PMID 9278503, PMID 16738553, PMID 1719366, PMID 9298646, PMID 7012152, PMID 3302609, PMID 6885805, PMID 6340108, PMID 3600760, PMID 3057628

Protein: D-galactose-binding periplasmic protein (mglB, b2150, UniProt P0AEE5); also called GBP, D-galactose/ D-glucose-binding protein, GGBP